Organism: Homo sapiens

Complexes listed under this subunit:
1. [this subunit], ADAM17 [PDB; PDB:3cki]

Subunit: TIMP3